Central metabolic pathways of C
Resolving the TCA cycle and pentose-phosphate pathway of Clostridium acetobutylicum ATCC 824 using isotopomer analysis, in vitro Re-citrate synthase activities and expression analysis. Scott B. Crown, et al. Biotechnol J. 2011 Mar;6(3):300-305. PMC6468983, F1

Unresolved or hypothesized pathways/reactions are indicated as UNKNOWN. The proposed/putative gene (CAC0970) coding for Re-citrate synthase is shown.
